MNXR163082: Transport of TrpMetVal, Extracellular

Reaction: PMF [side 1] + Tryptophanyl-Methionyl-Valine [side 1] = PMF [side 2] + Tryptophanyl-Methionyl-Valine [side 2]
Mass and charge balanced. Transport between compartments.

The same reaction in each source database:
- BiGG TRPMETVALt (Transport of TrpMetVal, Extracellular): H+ [cytosol] + Tryptophanyl-Methionyl-Valine [cytosol] = H+ [extracellular] + Tryptophanyl-Methionyl-Valine [extracellular]
